Organism: Nitratidesulfovibrio vulgaris (strain DP4) (Desulfovibrio vulgaris)

Sub-pathway: CoA from (R)-pantothenate
Step 1 of 5: Type III pantothenate kinase, gene coaX (Dvul_2660), UniProt A1VGV6, EC 2.7.1.33
  (R)-pantothenate + ATP = (R)-4'-phosphopantothenate + ADP + H(+) [RHEA:16373]
  Cofactors: NH4(+), K(+)
  Location: Cytoplasm
  Evidence for the pathway: by sequence model
Step 4 of 5: Phosphopantetheine adenylyltransferase, gene coaD (Dvul_1599), UniProt A1VDV0, EC 2.7.7.3
  (R)-4'-phosphopantetheine + ATP + H(+) = 3'-dephospho-CoA + diphosphate [RHEA:19801]
  Cofactors: Mg(2+)
  Location: Cytoplasm
  Function: Reversibly transfers an adenylyl group from ATP to 4'-phosphopantetheine, yielding dephospho-CoA (dPCoA) and pyrophosphate.
  Evidence for the pathway: by sequence model

Pathway: coenzyme A biosynthesis (cofactor biosynthesis) in Nitratidesulfovibrio vulgaris (strain DP4) (Desulfovibrio vulgaris).
